Type: protein
Organism: Homo sapiens

Targets:
[this protein] up-regulates the activity of GRIN1 by binding. PMID 19477150
[this protein] is a component of NMDA receptor_2C (complex). PMID 12871085

Regulator: GRIN2C
Identifier: Q14957
Protein name: Glutamate receptor ionotropic, NMDA 2C